EGF (epidermal growth factor)
Signalling relations curated in SPIKE. Organism: Homo sapiens.

Downstream: EGF activates (+) EGFR by physical interaction [Joslin 2010, PMID 20458382]
Interacts with: S100A4 [PMID 19740107]; EGFR (Y2H) [PMID 3494473, 12297050, 17145710]